Ranolazine
organism not stated, Comparative Toxicogenomics Database, MeSH D000069458

Effects on cell and tissue processes:
- Ranolazine results in decreased monoatomic ion transport, in Heart, Myocytes, Cardiac (PMID 18462746)
- Ranolazine results in decreased monoatomic ion transport, in Heart (PMID 20925013)
- Ranolazine results in decreased monoatomic ion transport, in HEK293 Cells (PMID 18520952)
- Ranolazine affects regulation of membrane potential, in HEK293 Cells (PMID 18520952)
